a N-(2-hydroxyacyl)sphing-4-enine (cpd39214) in ModelSEED biochemistry

formula C20H39NO4R, charge 1; SMILES *C(=O)C(O)[NH2+][C@@H](CO)[C@H](O)/C=C/CCCCCCCCCCCCC

Synonyms: 2-(2-hydroxyacyl)sphingosines; 2-N-(2-hydroxyacyl)sphingosine; 2-N-(2-hydroxyacyl)sphingosines

ChEBI 16456

Consumed in:
- UDP-D-galactopyranose + a N-(2-hydroxyacyl)sphing-4-enine <=> UDP + H+ + a 1-(beta-D-galactosyl)-2-(2-hydroxyacyl)sphing-4-enine (rxn48649)
- UDP-D-galactopyranose + a N-(2-hydroxyacyl)sphing-4-enine <=> UDP + H+ + N-(2-hydroxyacyl)-beta-D-galactosyl-sphing-4-enine (rxn51989)